PRRC2B (Homo sapiens): relations recorded in PhosphoSitePlus

PRRC2B has its phosphorylation controlled by CHEK1 [PMID 18669648, 21712546, 21851590, 23749302, 24719451, 25159151 and 3 more].